PHF20L1 (Homo sapiens): relations recorded in Comparative Toxicogenomics Database
Pathway Commons computed the links between genes from records about chemicals. Many just mean that two genes share a chemical or a treatment in the cited papers.

PHF20L1 has its expression controlled by INS [PMID 28628672]; NOG [PMID 27188386].
PHF20L1 is affected by 17beta-estradiol [PMID 19167446]; 2,3,7,8-tetrachlorodibenzodioxine [PMID 21570461, 22298810, 22574217]; 2-methylcholine [PMID 21179406]; 3-isobutyl-1-methyl-7H-xanthine [PMID 28628672]; 4,4'-sulfonyldiphenol [PMID 28628672]; Aflatoxin B2 alpha [PMID 30157460]; Arsenic [PMID 25304211]; CGP 52608 [PMID 28238834]; Enterolactone [PMID 19167446]; FR900359 [PMID 37730182]; Resveratrol [PMID 23557933]; aflatoxin B1 [PMID 27153756]; amiodarone [PMID 19774075]; aristolochic acid A [PMID 33212167]; bis(2-ethylhexyl) phthalate [PMID 31163220]; bisphenol A [PMID 28628672, 31601247, 36232920]; butanal [PMID 26079696]; coumestrol [PMID 19167446]; dexamethasone [PMID 28628672]; dorsomorphin [PMID 27188386]; entinostat [PMID 26272509, 27188386]; ethyl methanesulfonate [PMID 23649840]; folic acid [PMID 21867686, 25629700]; hydrogen peroxide [PMID 18951874]; indometacin [PMID 28628672].
PHF20L1 is affected by methyl methanesulfonate [PMID 23649840]; methylmercury chloride [PMID 28001369]; ozone [PMID 35430440]; p-chloromercuribenzoic acid [PMID 26272509, 27188386]; perfluorooctane-1-sulfonic acid [PMID 27153767]; silicon dioxide [PMID 25895662]; thimerosal [PMID 16870260]; trichostatin A [PMID 24935251, 26272509, 27188386]; valproic acid [PMID 23179753, 24383497, 24935251, 26272509, 27188386, 28001369].
PHF20L1 is in a complex with DNMT1; RORA.